GPI-linked NAD(P)(+)--arginine ADP-ribosyltransferase 1 (gene ART1, UniProt P52961, HMDBP00909, locus 11p15); also called CD296 antigen, Mono(ADP-ribosyl)transferase 1, ADP-ribosyltransferase C2 and C3 toxin-like 1, ARTC1

Organism: Homo sapiens
EC: 2.4.2.31
Location: GPI-anchor; Lipid- anchor; Sarcoplasmic reticulum membrane
General function: Involved in NAD(P)+-protein-arginine ADP-ribosyltransferase activity
Specific function: Has ADP-ribosyltransferase activity toward GLP1R.
Domains: ART (PF01129)

Reactions
NAD+protein-L-arginine = Niacinamide + N(omega)-(ADP-D-ribosyl)-protein-L-arginine (experimental data)
NADP+protein-L-arginine = Niacinamide + N(omega)-((2'-phospho-ADP)-D-ribosyl)-protein-L-arginine (experimental data)

Associated metabolites
NAD; NADP; L-Arginine; Niacinamide; NADH

Gene Ontology
Biological process: innate immune response; protein ADP-ribosylation
Cellular component: anchored to membrane; integral to plasma membrane; cell surface; sarcoplasmic reticulum membrane
Function: catalytic activity; transferase activity; transferase activity, transferring glycosyl groups; transferase activity, transferring pentosyl groups; nad(p)+-protein-arginine adp-ribosyltransferase activity
Molecular function: NAD(P)+-protein-arginine ADP-ribosyltransferase activity; NAD+ ADP-ribosyltransferase activity
Process: metabolic process; macromolecule metabolic process; macromolecule modification; protein modification process; post-translational protein modification; protein amino acid adp-ribosylation

References
PMID 15489334, PMID 7947688